Type: metabolite

Targets:
1. GluN1 [GRIN1] (agonist, non-selective; human)
2. GluN2A [GRIN2A] (agonist, non-selective; human; GluN2D > GluN2C > GluN2B > GluN2A)
3. GluN2B [GRIN2B] (agonist, non-selective; human; GluN2D > GluN2C > GluN2B > GluN2A)
4. GluN2C [GRIN2C] (agonist, non-selective; human; GluN2D > GluN2C > GluN2B > GluN2A)
5. GluN2D [GRIN2D] (agonist, non-selective; human; GluN2D > GluN2C > GluN2B > GluN2A)
6. [this ligand] Receptor (All subtypes) (agonist; pEC50 4.3-4.6; human; PMID 8404844, 9009272)
7. GPRC6 [GPRC6A] (agonist, full agonist; pEC50 3.6; human; PMID 15576628)

Ligand: glycine